beta-1-6-Galactan (cpd36060) in ModelSEED biochemistry

formula C36H60O31R2, charge 0; SMILES *OC[C@H]1O[C@@H](OC[C@H]2O[C@@H](OC[C@H]3O[C@@H](OC[C@H]4O[C@@H](OC[C@H]5O[C@@H](OC[C@H]6O[C@@H](O*)[C@H](O)[C@@H](O)[C@H]6O)[C@H](O)[C@@H](O)[C@H]5O)[C@H](O)[C@@H](O)[C@H]4O)[C@H](O)[C@@H](O)[C@H]3O)[C@H](O)[C@@H](O)[C@H]2O)[C@H](O)[C@@H](O)[C@H]1O

Synonyms: (1,6-beta-D-galactosyl)n; a (1->6)-beta-D-galactan; a (1->6)-beta-D-galactopyranan

MetaCyc beta-1-6-Galactan

Formed in:
- H2O <=> beta-1-6-Galactan (rxn45626, EC 3.2.1.164)
- H2O + beta-1-6-Galactan <=> Galactose + beta-1-6-Galactan (rxn60817)